semaphorin
Organism: Homo sapiens
Source: ICELLNET, functional category of intercellular communication
Parent category: ligand

Members (11):
1. SEMA3A, SEMA3B, SEMA3C, SEMA3E, SEMA3F, SEMA3G, SEMA4B, SEMA5A, SEMA6B, SEMA6D, SEMA7A